serine hydroxymethyltransferase (glyA1, PA5415)

Organism: Pseudomonas aeruginosa PAO1
Location: Cytoplasmic
General function: cellular amino acid metabolic process, glycine metabolic process, L-serine metabolic process
Specific function: pyridoxal phosphate binding, catalytic activity, glycine hydroxymethyltransferase activity

Reactions:
L-serine + a tetrahydrofolate <=> glycine + a 5,10-methylene-tetrahydrofolate + H 2O
L-serine + a tetrahydrofolate <=> glycine + a 5,10-methylene-tetrahydrofolate + H2O

Gene Ontology:
Function: pyridoxal phosphate binding; catalytic activity; glycine hydroxymethyltransferase activity
Process: cellular amino acid metabolic process; glycine metabolic process; L-serine metabolic process